Automatic matches of the figure's words to Homo sapiens gene names (unchecked): SRSF7, USP46, NBPF10, RPL26, CAMK1, MAGOH, RPS3, RPL21, DGKD, TARBP1, WSB2, RPL12, FKBP5, PGRMC1, RGS5, MT1E, EPHX1, PICALM, PPP3R1, DOCK1, CP

Caption: The edge in this network represents a relationship between two genes based on Ingenuity Pathways Knowledge Base. The genes with violet border color represent its functions related to cardiovascular system development, such as MEF2C, PLCE1, PPP3CB, and PPP3R1.
Paper: Exploring Regulatory Mechanisms of Atrial Myocyte Hypertrophy of Mitral Regurgitation through Gene Expression Profiling Analysis: Role of NFAT in Cardiac Hypertrophy. Tzu-Hao Chang, et al. PLoS One. 2016;11(12):e0166791. PMC5131988, Fig 2
Pathway figure: Exploring Regulatory Mechanisms of Atrial Myocyte Hypertrophy of Mitral Regurgitation through Gene Expression Profiling Analysis: Role of NFAT in Cardiac Hypertrophy
